MNXR160438: Omega-3 desaturase (22:6(4Z,7Z,10Z,13Z,16Z,19Z)/20:5(5Z,8Z,11Z,14Z,17Z))(PC sn-2)

Reaction: Phosphatidylcholine(22:6(4Z,7Z,10Z,13Z,16Z,19Z)/20:4(5Z,8Z,11Z,14Z)) + 2 NADH + 2 Ferricytochrome b5 + O2 = Phosphatidylcholine(22:6(4Z,7Z,10Z,13Z,16Z,19Z)/20:5(5Z,8Z,11Z,14Z,17Z)) + 2 Ferrocytochrome b5 + 2 NAD(+) + 2 H2O
Not balanced or not checked.
Compounds:
- Phosphatidylcholine(22:6(4Z,7Z,10Z,13Z,16Z,19Z)/20:4(5Z,8Z,11Z,14Z)) (MNXM1093820; biggM:pc226n3204n6)
- NADH (MNXM10; chebi:57945), C21H27N7O14P2, charge -2, SMILES NC(=O)C1=CN([C@@H]2O[C@H](COP(=O)([O-])OP(=O)([O-])OC[C@H]3O[C@@H](N4C=NC5=C4N=CN=C5N)[C@H](O)[C@@H]3O)[C@@H](O)[C@H]2O)C=CC1
- Ferricytochrome b5 (MNXM726596; biggM:ficytb5)
- O2 (MNXM735438; chebi:15379), O2, charge 0, SMILES O=O
- Phosphatidylcholine(22:6(4Z,7Z,10Z,13Z,16Z,19Z)/20:5(5Z,8Z,11Z,14Z,17Z)) (MNXM1093821; biggM:pc226n3205n3)
- Ferrocytochrome b5 (MNXM726614; biggM:focytb5)
- NAD(+) (MNXM8; chebi:57540), C21H26N7O14P2, charge -1, SMILES NC(=O)C1=CC=C[N+]([C@@H]2O[C@H](COP(=O)([O-])OP(=O)([O-])OC[C@H]3O[C@@H](N4C=NC5=C4N=CN=C5N)[C@H](O)[C@@H]3O)[C@@H](O)[C@H]2O)=C1
- H2O (WATER; mnx:WATER), H2O, charge 0, SMILES [H]O[H]

The same reaction in each source database:
- BiGG PCW3DS_DHA_EPA_sn2_c (Omega-3 desaturase (22:6(4Z,7Z,10Z,13Z,16Z,19Z)/20:5(5Z,8Z,11Z,14Z,17Z))(PC sn-2)): 2 H2O H2O + 2 Nicotinamide adenine dinucleotide + 2 Ferrocytochrome b5 + Phosphatidylcholine(22:6(4Z,7Z,10Z,13Z,16Z,19Z)/20:5(5Z,8Z,11Z,14Z,17Z)) = 2 Nicotinamide adenine dinucleotide - reduced + O2 O2 + 2 Ferricytochrome b5 + Phosphatidylcholine(22:6(4Z,7Z,10Z,13Z,16Z,19Z)/20:4(5Z,8Z,11Z,14Z))
